Relations of Homo sapiens NXF3 in Comparative Toxicogenomics Database, through Pathway Commons
Pathway Commons computed the links between genes from records about chemicals. Many just mean that two genes share a chemical or a treatment in the cited papers.

NXF3 has its state changed by CXCL8 [PMID 25435355, 28238931]; HSPA1A [PMID 25435355, 31730894].
NXF3 is affected by 2,2',5,5'-tetrachlorobiphenyl [PMID 36804509]; N(alpha)-methyl-L-tryptophan [PMID 31054353]; all-trans-retinoic acid [PMID 33167477]; benzo[a]pyrene [PMID 25435355, 27901495].